MNXR145751: N2 exchange

Reaction: N2 (MNXM51036) [side 1] = N2 (MNXM51036) [side 2]
Mass and charge balanced. Transport between compartments.

The same reaction in each source database:
- BiGG EX_n2_e (N2 exchange): Nitrogen [model boundary] = Nitrogen [extracellular]
- BiGG N2tex (Nitrogen exchange, diffusion (extra-organism to periplasm)): Nitrogen [periplasm] = Nitrogen [extracellular]
- BiGG N2tr: Nitrogen [cytosol] = Nitrogen [extracellular]
- BiGG N2trpp (Nitrogen exchange, diffusion (periplasm)): Nitrogen [cytosol] = Nitrogen [periplasm]
- ModelSEED rxn10577 (Nitrogen exchange, diffusion; N2tr): N2 [outside] = N2 [inside]
- VMH N2t: Nitrogen [extracellular] => Nitrogen [cytosol]
- VMH N2tex: Nitrogen [extracellular] => Nitrogen [periplasm]
